Organism: Homo sapiens
Source: CollecTRI2
Regulator class: DNA-binding transcription factor
Content: signed links from curated resources and from text mining of abstracts (ExTRI2); counts in brackets are statements of an increase or a decrease

Activated targets (1):
- CXCL1 (C-X-C motif chemokine ligand 1): ExTRI2, CytReg (5 up, 0 down); PMID 21134476

Repressed targets (2):
- COL2A1 (collagen type II alpha 1 chain): ExTRI2 (0 up, 3 down); PMID 23331625
- MMP13 (matrix metallopeptidase 13): ExTRI2 (0 up, 4 down); PMID 25964075

Targets with no sign in the literature, given a positive sign by the database's default rules (5):
- DKK4 (dickkopf Wnt signaling pathway inhibitor 4): ExTRI2; PMID 22216841
- E2F1 (E2F transcription factor 1): ExTRI2; PMID 31115533
- ITGA10 (integrin subunit alpha 10): ExTRI2; PMID 19476490, 21134476, 16684505
- MTOR (mechanistic target of rapamycin kinase): ExTRI2; PMID 31115533
- STAT3 (signal transducer and activator of transcription 3): ExTRI2; PMID 31115533

Regulator: TFAP2E (transcription factor AP-2 epsilon)
